Reaction: 2 Phosphatidylglycerol (ditetradecanoyl, n-C14:0) (MNXM737417) = Cardiolipin (tetratetradecanoyl, n-C14:0) (MNXM740794) + glycerol (MNXM89612)
Mass and charge balanced.
Compounds:
- Phosphatidylglycerol (ditetradecanoyl, n-C14:0) (MNXM737417; biggM:pg140), C34H66O10P, charge -1, SMILES CCCCCCCCCCCCCC(=O)OCC(COP(=O)([O-])OCC(O)CO)OC(=O)CCCCCCCCCCCCC
- Cardiolipin (tetratetradecanoyl, n-C14:0) (MNXM740794; biggM:clpn140), C65H124O17P2, charge -2, SMILES CCCCCCCCCCCCCC(=O)OCC(COP(=O)([O-])OCC(O)COP(=O)([O-])OCC(COC(=O)CCCCCCCCCCCCC)OC(=O)CCCCCCCCCCCCC)OC(=O)CCCCCCCCCCCCC
- glycerol (MNXM89612; chebi:17754), C3H8O3, charge 0, SMILES OCC(O)CO

The same reaction in each source database:
- BiGG: Glycerol + Cardiolipin (tetratetradecanoyl, n-C14:0) = 2 Phosphatidylglycerol (ditetradecanoyl, n-C14:0)
- BiGG: Cardiolipin (tetratetradecanoyl, n-C14:0) + Glycerol = 2 Phosphatidylglycerol (ditetradecanoyl, n-C14:0)
- VMH: 2 Phosphatidylglycerol (ditetradecanoyl, n-C14:0) => Glycerol + cardiolipin (tetratetradecanoyl, n-C14:0)

Names: Cardiolipin synthase (n-C14:0); Cardiolipin synthase (periplasmic, n-C14:0)

Source identifiers: BiGG CLPNS140, BiGG CLPNS140pp, VMH CLPNS140
MetaNetX MNXR96782
